Pathway figure: Characteristics of glucose metabolism in hypoxic TME
Paper: Innate immunity in tumors: roles and therapeutic targets. Songze Leng, et al. Front Immunol. 2025;16(NA). PMC12585967, F2
Possible Homo sapiens genes, matched automatically to the figure's text: ZEB1, HIF1A, FBP1, GPNMB

Caption: Characteristics of glucose metabolism in hypoxic TME. (A) Tumor cells activate HIF-1α, thereby increasing the expression of GLUT and promoting the glycolytic flux of tumor cells. (B) The transcription factor Zeb1 enhances glycolytic activity through the PI3K/Akt/HIF-1α signaling pathway and promotes the transformation of macrophages to a preneoplastic phenotype. (C) GLUT1 is involved in enhancing macrophage glycolysis and supporting tumor cell growth. (D) Abnormal expression of FBP1 in NK cells in TME inhibits glycolysis, impairs NK cell viability, and limits IFN-γ secretion. (E) Lactate enhances glucose uptake in tumor cells by up-regulating the expression of GLUT1. Lactate also affects tumor cell growth and metastasis through GPR81 receptor. In addition, lactate induces the polarization of macrophages to an M2-like phenotype and regulates the secretion of GPNMB, which further promotes the migration and invasion of tumor cells. TME, tumor microenvironment; HIF-1α, hypoxia-inducible factor 1α; GLUT, glucose transporter; Zeb1, zinc finger E-box binding homeobox 1; PI3K, phosphatidylinositol 3-kinase; Akt, protein kinase B; FBP1, fructose-1,6-bisphosphatase 1; NK, natural killer; IFN-γ, interferon-γ; GPR81, G-protein coupled receptor 81; GPNMB, glycoprotein non-metastatic melanoma protein B
